Relations of Homo sapiens HMGCR in Recon X, through Pathway Commons
Pathway Commons derived these pairs by rule from the database's reactions. Any PMIDs belong to those reactions, and may not test the pair.

HMGCR catalyses a step that follows the step catalysed by AK5 [PMID 9923963, 10215863, 11306702]; CDIPT [PMID 2425833, 9923963, 11306702]; CEPT1 [PMID 9923963, 11306702]; CHPT1 [PMID 9923963, 11306702]; CMPK1 [PMID 9923963, 10462544, 11306702, 11912132]; CRLS1 [PMID 9923963, 10799718, 11306702]; GAD1 [PMID 3657558, 17153586, 17581819]; GAD2 [PMID 3657558, 17153586, 17581819]; HMGCS1 [PMID 1358203, 1967820, 6833883, 7913309, 10698924, 17015489 and 1 more]; HMGCS2 [PMID 1358203, 6833883, 7893153, 10698924, 17015489, 18216769]; NME1 [PMID 9923963, 11306702]; NME2 [PMID 9923963, 11306702]; NME3 [PMID 9923963, 11306702]; NME6 [PMID 9923963, 11306702]; NT5C3A [PMID 9923963, 11306702, 11795870]; PGS1 [PMID 9923963, 10799718, 11306702]; RPL36A [PMID 9923963, 11306702, 11923312, 12906824, 15893380]; RRM1 [PMID 9923963, 11306702, 14729598]; RRM2 [PMID 9923963, 11306702, 14729598]; SELENOI [PMID 9923963, 11306702]; SLC25A19 [PMID 9923963, 11226231, 11306702]; SLC28A3 [PMID 9923963, 11306702, 12856181]; SLC29A1 [PMID 9923963, 10722669, 11306702, 12838422, 14607828]; SLC29A2 [PMID 9923963, 10722669, 11306702, 12838422]; SLC29A3 [PMID 2925670, 9923963, 11306702, 12838422, 15701636].
HMGCR catalyses a step that follows the step catalysed by SLC35A1 [PMID 9010752, 9644260, 9923963, 11306702, 12759756]; UCK1 [PMID 9923963, 11306702]; UCK2 [PMID 9923963, 11306702]; VNN1 [PMID 3657558, 10567687, 11491533, 17153586, 17581819]; VNN2 [PMID 3657558, 10567687, 11491533, 17153586, 17581819]; VNN3P [PMID 3657558, 10567687, 11491533, 17153586, 17581819].
HMGCR catalyses a step that precedes the step catalysed by AACS [PMID 1967820, 6833883, 7061490, 10698924, 10843999, 12623130 and 4 more]; ACAA1 [PMID 2991281, 6766863, 8584017, 10698924, 11330072]; ACAA2 [PMID 2991281, 8584017, 10698924, 18371312]; ACAT1 [PMID 2991281, 5725512, 8584017, 10698924, 17371050]; ACAT2 [PMID 2991281, 6833883, 8584017, 10698924, 15733928, 17015489 and 1 more]; ACLY [PMID 1371749, 1967820, 2295639, 6833883, 10698924, 17015489 and 8 more]; ACOT12 [PMID 238571, 2901103, 6833883, 10843999, 14086739, 17015489 and 1 more]; ACOT6 [PMID 6833883, 9153233, 10092594, 10578051, 10817395, 10944470 and 7 more]; ACP2 [PMID 3741411, 6833883, 6884990, 10884298, 12239217, 12543708 and 3 more]; ACP3 [PMID 3741411, 6833883, 6884990, 10884298, 12239217, 12543708 and 3 more]; ACP5 [PMID 3741411, 6833883, 6884990, 10884298, 12239217, 12543708 and 3 more]; ACP6 [PMID 3741411, 6833883, 6884990, 10884298, 12239217, 12543708 and 3 more]; ACSBG2 [PMID 1967820, 6833883, 10698924, 10954726, 12975357, 16371355 and 4 more]; ACSL1 [PMID 1531127, 1967820, 2991281, 6833883, 9784915, 10479480 and 7 more]; ACSL3 [PMID 1531127, 1967820, 2991281, 6833883, 9784915, 10479480 and 11 more]; ACSL4 [PMID 1967820, 2991281, 6833883, 9784915, 10479480, 10698924 and 7 more]; ACSL5 [PMID 1531127, 1967820, 2991281, 6833883, 9784915, 10479480 and 7 more]; ACSS2 [PMID 1967820, 6833883, 10698924, 10843999, 12623130, 17015489 and 1 more]; AK5 [PMID 9923963, 10215863, 11306702]; ALDH1A3 [PMID 6833883, 6884990, 12810727, 17015489, 18216769]; ALDH3A1 [PMID 6833883, 6884990, 10698924, 12810727, 17015489, 18216769]; ALDH3B1 [PMID 6833883, 6884990, 10698924, 12810727, 17015489, 18216769]; ALDH3B2 [PMID 6833883, 6884990, 10698924, 12810727, 17015489, 18216769]; ALPG [PMID 3741411, 6833883, 6884990, 10884298, 12239217, 12543708 and 3 more]; ALPI [PMID 3741411, 6833883, 6884990, 10884298, 12239217, 12543708 and 3 more].
HMGCR catalyses a step that precedes the step catalysed by ALPL [PMID 3741411, 6833883, 6884990, 10884298, 12239217, 12543708 and 3 more]; ALPP [PMID 3741411, 6833883, 6884990, 10884298, 12239217, 12543708 and 3 more]; BAAT [PMID 6833883, 9153233, 10092594, 10578051, 10817395, 10884298 and 9 more]; CDA [PMID 7923172, 8001985, 8422236, 9923963, 11306702, 14744791 and 1 more]; CDIPT [PMID 2425833, 9923963, 11306702]; CFAP410 [PMID 1735445, 1988962, 2355017, 2991281, 6361812, 7892212]; CHAT [PMID 6833883, 10861222, 17015489, 18216769]; CMPK1 [PMID 9923963, 10462544, 11306702, 11912132]; CPT1A [PMID 44, 3955080, 6833883, 7551818, 7977144, 8214594 and 33 more]; CPT1B [PMID 44, 3955080, 6833883, 7551818, 7977144, 8214594 and 33 more]; CPT1C [PMID 44, 3955080, 6833883, 7551818, 7977144, 8214594 and 32 more]; CPT2 [PMID 44, 1528846, 3955080, 6833883, 7551818, 7977144 and 33 more]; CRAT [PMID 2991281, 3759988, 11257506]; DTYMK [PMID 9923963, 11306702]; ENPP1 [PMID 3741411, 6833883, 6884990, 10884298, 12239217, 12543708 and 3 more]; FASN [PMID 6833883, 11756679, 15507492, 17015489, 18216769]; GLYCTK [PMID 4561013, 6833883, 12815048, 17015489, 18216769]; GPD2 [PMID 1924964, 2009071, 2884217, 6833883, 7341659, 10843999 and 2 more]; HADHB [PMID 2991281, 7639525, 8584017, 10698924]; IDH1 [PMID 1735445, 1988962, 2355017, 2991281, 6361812, 6833883 and 3 more]; IDH2 [PMID 1735445, 1988962, 2355017, 2991281, 6361812, 6833883 and 3 more]; LEFTY1 [PMID 438652, 6173037, 6833883, 10749848, 10884298, 15026425 and 2 more]; MARK1 [PMID 1735445, 1988962, 2355017, 2991281, 6361812, 7892212]; MYO5B [PMID 2991281, 8584017]; NME1 [PMID 1735445, 1988962, 2355017, 2991281, 6361812, 7892212 and 2 more].
HMGCR catalyses a step that precedes the step catalysed by NME1-NME2 [PMID 1735445, 1988962, 2355017, 2991281, 6361812, 7892212]; NME2 [PMID 1735445, 1988962, 2355017, 2991281, 6361812, 7892212 and 2 more]; NME3 [PMID 1735445, 1988962, 2355017, 2991281, 6361812, 7892212 and 2 more]; NME4 [PMID 1735445, 1988962, 2355017, 2991281, 6361812, 7892212]; NME5 [PMID 1735445, 1988962, 2355017, 2991281, 6361812, 7892212]; NME6 [PMID 1735445, 1988962, 2355017, 2991281, 6361812, 7892212 and 2 more]; NME7 [PMID 1735445, 1988962, 2355017, 2991281, 6361812, 7892212]; NT5C3A [PMID 9923963, 11306702, 11795870]; NUDT12 [PMID 3741411, 6833883, 6884990, 10884298, 12239217, 12543708 and 3 more]; PFKL [PMID 1735445, 1988962, 2355017, 2991281, 6361812, 7892212]; PFKM [PMID 1735445, 1988962, 2355017, 2991281, 6361812, 7892212]; PFKP [PMID 1735445, 1988962, 2355017, 2991281, 6361812, 7892212]; PKLR [PMID 1735445, 1988962, 2355017, 2991281, 6361812, 7892212]; PKM [PMID 1735445, 1988962, 2355017, 2991281, 6361812, 7892212]; PPCDC [PMID 438652, 2991281, 6173037, 10749848, 10884298, 15026425]; PYCR1 [PMID 438652, 6173037, 6833883, 10749848, 10884298, 15026425 and 2 more]; PYCR2 [PMID 438652, 6173037, 6833883, 10749848, 10884298, 15026425 and 2 more]; PYCR3 [PMID 438652, 6173037, 6833883, 10749848, 10884298, 15026425 and 2 more]; SLC25A16 [PMID 1967820, 6833883, 10698924, 11158296, 14598172, 17015489 and 3 more]; SLC25A19 [PMID 9923963, 11226231, 11306702]; SLC27A2 [PMID 1967820, 2991281, 6833883, 9784915, 10198260, 10479480 and 12 more]; SLC27A3 [PMID 6833883, 16357361, 16868315, 17015489, 17495600, 17901542 and 1 more]; SLC27A4 [PMID 9, 2009, 6833883, 10518211, 10698924, 12856180 and 8 more]; SLC27A5 [PMID 1967820, 2991281, 6639941, 6833883, 10479480, 10698924 and 8 more]; SLC27A6 [PMID 6833883, 16357361, 16868315, 17015489, 17495600, 17901542 and 1 more].
HMGCR catalyses a step that precedes the step catalysed by SLC29A1 [PMID 9923963, 10722669, 11306702, 12838422, 14607828]; SLC29A2 [PMID 9923963, 10722669, 11306702, 12838422]; SLC29A3 [PMID 2925670, 9923963, 11306702, 12838422, 15701636]; SLC35A1 [PMID 9010752, 9644260, 9923963, 11306702, 12759756]; UCK1 [PMID 9923963, 11306702]; UCK2 [PMID 9923963, 11306702].
HMGCR controls consumption of (3S)-3-hydroxy-3-methylglutaryl-CoA [PMID 2991281, 6833883, 17015489, 18216769]; cysteaminium [PMID 3657558, 17153586, 17581819]; cytidine [PMID 9923963, 11306702]; cytidine 5'-monophosphate(2-) [PMID 9923963, 11306702]; dUDP(3-) [PMID 9923963, 11306702]; dUTP [PMID 9923963, 11306702]; hypotaurine [PMID 3657558, 17153586, 17581819].
HMGCR controls production of (R)-mevalonate [PMID 1967820, 2991281, 6833883, 10698924, 17015489, 18216769]; coenzyme A(4-) [PMID 1967820, 2991281, 6833883, 10698924, 17015489, 18216769]; cysteaminium [PMID 3657558, 17153586, 17581819]; cytidine [PMID 9923963, 11306702]; cytidine 5'-monophosphate(2-) [PMID 9923963, 11306702]; dUDP(3-) [PMID 9923963, 11306702]; dUTP [PMID 9923963, 11306702]; hypotaurine [PMID 3657558, 17153586, 17581819].